links between pyk2 and map kinases
Signed pathway graph from BioCarta. Organism: Homo sapiens.

- PIP2 activates or gives rise to (+) IP3; DAG
- IP3 activates or gives rise to (+) Ca2+
- Ca2+ activates or gives rise to (+) PKC
- chloroquine inhibits (-) MAP2K2; MAP2K1
- guanosine 5`-triphosphate activates or gives rise to (+) nucleoside diphosphate; HRAS
- CaM/Ca ++ is a complex of CaM, Ca2+
- CaM/Ca ++ activates or gives rise to (+) PTK2B
- GPCR/G-alpha-q activates or gives rise to (+) PLCG1
- PLCG1 activates or gives rise to (+) DAG
- DAG activates or gives rise to (+) PKC
- PKC activates or gives rise to (+) PTK2B
- PYK2/SRC is a complex of SRC, PTK2B
- PYK2/SRC activates or gives rise to (+) MAP2K3
- MAP2K3 activates or gives rise to (+) MAPK14
- MAPK14 activates or gives rise to (+) MAPK14
- PYK2/SRC/P130cas/CRKL is a complex of CRKL, BCAR1, PYK2/SRC
- PYK2/SRC/P130cas/CRKL activates or gives rise to (+) RAC1
- RAC1 activates or gives rise to (+) PAK1
- PAK1 activates or gives rise to (+) MAP3K1
- MAP3K1 activates or gives rise to (+) MAP2K4
- MAP2K4 activates or gives rise to (+) MAPK8
- MAPK8 activates or gives rise to (+) JUN
- PYK2/SRC/GRB2/SOS-1 is a complex of SOS1, GRB2, PYK2/SRC
- SHC/GRB2/SOS-1 is a complex of SHC1, PYK2/SRC/GRB2/SOS-1
- SHC/GRB2/SOS-1 activates or gives rise to (+) HRAS
- HRAS activates or gives rise to (+) RAF1; nucleoside diphosphate
- RAF1 activates or gives rise to (+) MAP2K2; MAP2K1
- MAP2K1 activates or gives rise to (+) MAPK1; MAPK3
- MAP2K2 activates or gives rise to (+) MAPK1; MAPK3
- MAPK3 activates or gives rise to (+) MAPK3
- MAPK1 activates or gives rise to (+) MAPK1

Genes (24): BCAR1, CALM3, CRKL, GRB2, HRAS, JUN, MAP2K1, MAP2K2, MAP2K3, MAP2K4, MAP3K1, MAPK1, MAPK14, MAPK3, MAPK8, PAK1, PLCG1, PRRT2, PTK2B, RAC1, RAF1, SHC1, SOS1, SRC